Curated chemical-gene interactions, Comparative Toxicogenomics Database
Organism: Mus musculus

Effects on cell and tissue processes:
- the compound inhibits the reaction [[1,4-anthraquinone analog co-treated with Calcium] affects mitochondrial calcium ion homeostasis], in Liver, Mitochondria (PMID 17912452)

Compound: 2,3-dimethoxy-5-methyl-6-decyl-1,4-benzoquinone (MeSH C060262)
